Pathway figure: Unfolded protein response in balancing plant growth and stress tolerance
Paper: Unfolded protein response in balancing plant growth and stress tolerance. Yao Liu, et al. Front Plant Sci. 2022;13:1019414. PMC9585285, F2
Possible Homo sapiens genes, matched automatically to the figure's text: GDF10, HSPA5, ERN2, ERN1, MBTPS1, MBTPS2

Caption: An overview of UPR signaling pathway in Arabidopsis. The plant UPR signaling pathway has two branches. The first branch is mediated by IRE1a and IRE1b. Under ER stress, the chaperone protein BiP, binds to unfolded proteins, thereby releasing IRE1 to form an active dimeric or polymeric form. Activated IRE1 splices the mRNA of bZIP60u to produce bZIP60s, releasing a hairpin RNA (in red). The spliced fragments of bZIP60 mRNA will be reunited by t-RNA ligase RLG1. bZIP60s mRNA encodes the active transcription factor bZIP60s, which can enter the nucleus to induce the expression of related UPR target genes. In addition, activated IRE1 is involved in another process, known as RIDD (regulated IRE1-dependent decay), which degrades other mRNAs and ultimately reduces the synthesis of new proteins. The second branch is mediated by bZIP17 and bZIP28, two ER membrane-localized transcription factors. Under ER stress conditions, bZIP17 and/or bZIP28 are relocated from the ER to the Golgi, where they are hydrolyzed by S1P and S2P protease, and subsequently their hydrolyzed TF domains (bZIP17p and/or bZIP28p) are released for further importing to the nucleus to regulate the expression of ER stress responsive genes. IRE1c is a recently discovered plant-specific IRE1 subtype, but the exact function of IRE1c and its role in plant UPR pathway need to be further examined.
